Reaction: NADH (MNXM10) + 1,2,4,5-tetrachlorobenzene (MNXM13821) + H(+) (MNXM1) + O2 (MNXM735438) = NAD(+) (MNXM8) + (1R,2S)-1,3,4,6-tetrachlorocyclohexa-3,5-diene-1,2-diol (MNXM9524)
Mass and charge balanced.

The same reaction in each source database:
- MetaCyc: 1,2,4,5-tetrachlorobenzene + dioxygen + NADH + H+ => (1R,2S)-1,3,4,6-tetrachlorocyclohexa-3,5-diene-1,2-diol + NAD+
- ModelSEED: NADH + O2 + H+ + 1,2,4,5-tetrachlorobenzene = NAD + 1,2,4,5-tetrachlorobenzene dihydrodiol

Names: RXN-9875.c; chlorobenzene dioxygenase
EC numbers: 1.14.12.26 (chlorobenzene dioxygenase)
Source identifiers: MetaCyc RXN-9875, ModelSEED rxn25904
MetaNetX MNXR123046
